dTDP-3,4-dioxo-2,6-dideoxy-D-glucose (cpd04024) in ModelSEED biochemistry

formula C16H20N2O14P2, charge -2, mass 526.0; SMILES Cc1cn([C@H]2C[C@H](O)[C@@H](COP(=O)([O-])OP(=O)([O-])O[C@@H]3CC(=O)C(=O)[C@@H](C)O3)O2)c(=O)[nH]c1=O; InChIKey FHKRUUVTZNTHKJ-NJIBTWPXSA-L

Synonyms: 6-dTDP-(2R,6S)-2-methyloxane-3,4-dione; dTDP-(2R,6S)-4-hydroxy-2-methyl-3-oxo-3,6-dihydro-2H-pyran-3(6H)-one(2-); dTDP-(2R,6S)-6-hydroxy-2-methyloxane-3,4-dione; dTDP-3,4-didehydro-2,6-dideoxy-alpha-D-glucose

KEGG C06620; MetaCyc CPD-13952; ChEBI 84540, 88119

Formed in:
- dTDP-4-oxo-6-deoxy-D-glucose => H2O + dTDP-3,4-dioxo-2,6-dideoxy-D-glucose (rxn03807, EC 4.2.1.-, 4.2.1.159)
- dTDP-4-oxo-2,6-dideoxy-alpha-D-glucose => 2 H+ + dTDP-3,4-dioxo-2,6-dideoxy-D-glucose (rxn03815)
- dTDP 1-ester with (6R)-5,6-dihydro-4-hydroxy-6-methyl-5-oxo-2H-pyran <=> dTDP-3,4-dioxo-2,6-dideoxy-D-glucose (rxn23266)
- 2-Oxoglutarate + dTDP-3-amino-2,3,6-trideoxy-D-threo-hexopyranos-4-ulose <=> L-Glutamate + dTDP-3,4-dioxo-2,6-dideoxy-D-glucose (rxn47370)
Consumed in:
- NADPH + H+ + dTDP-3,4-dioxo-2,6-dideoxy-D-glucose <=> NADP + dTDP-4-oxo-2,6-dideoxy-D-glucose (rxn14275, EC 1.1.1.-)
- NADPH + H+ + dTDP-3,4-dioxo-2,6-dideoxy-D-glucose <=> NADP + dTDP-4-oxo-2,6-dideoxy-alpha-D-glucose (rxn39505, EC 1.1.1.384)
- dTDP-3,4-dioxo-2,6-dideoxy-D-glucose => H+ + dTDP + Maltol (rxn41013)